allyl methyl disulfide
Homo sapiens, Comparative Toxicogenomics Database, MeSH C054528

Allyl methyl disulfide results in decreased activity of protein:
- CYP3A4 (PMID 18385293)

Interactions in context:
- allyl methyl disulfide inhibits the reaction [CYP3A4 protein results in increased hydroxylation of Midazolam] (PMID 18385293)
